Automatic matches of the figure's words to Homo sapiens gene names (unchecked): NGF, PI3, CDC42

Caption: Ras effector pathways in NGF stimulated PC12 cells. Constitutive activation of Raf or PI3 kinase promotes cell cycle arrest and differentiation of PC12 cells into a neuronal phenotype. In contrast, constitutive activation of Ral-GEF promotes proliferation and blocks differentiation upon NGF stimulation. Of the two signaling molecules thought to be influenced by Ral-GEF, PLD and RalBP1, the latter appears to play a more important role in influencing neurite outgrowth in PC12 cells. NGF activates Ras and all three known Ras effector pathways. Ras and the Raf pathway are activated for hours, and this chronic activation is required for NGF-induced neurite outgrowth. In contrast, the Ral-GEF pathway (as assessed by the content of GTP-Ral) is activated by NGF for only ∼20 min. Thus, Ral-GEF signaling may function to delay the onset of cell cycle arrest and neurite outgrowth upon NGF stimulation. Dissociation of the Ral-GEF pathway from Ras activation may be necessary to allow NGF-induced differentiation of PC12 cells to occur.
Paper: Ral-Specific Guanine Nucleotide Exchange Factor Activity Opposes Other Ras Effectors in PC12 Cells by Inhibiting Neurite Outgrowth. Takanori Goi, et al. Mol Cell Biol. 1999 Mar;19(3):1731-1741. PMC83966, FIG. 7
Pathway figure: Ras effector pathways in NGF stimulated PC12 cells
